tylactone synthase 3
KEGG ortholog K24556
Symbol: tylG3

[Reactions catalysed]
* 5 Methylmalonyl-CoA + 2 Malonyl-CoA + (2S)-Ethylmalonyl-CoA + 7 NADPH + 7 H+ <=> 8 CoA + Tylactone + 8 CO2 + 3 H2O + 7 NADP+ (R06448)

[Pathways]
* Biosynthesis of 12-, 14- and 16-membered macrolides (map00522)
* Type I polyketide structures (map01052)
* Metabolic pathways (map01100)

[Modules]
* Tylosin biosynthesis, methylmalonyl-CoA + malonyl-CoA => tylactone => tylosin (M00773)

[Functional classification]
* KEGG Orthology (KO) > Brite Hierarchies > Protein families: metabolism > Polyketide biosynthesis proteins
* Polyketide biosynthesis proteins > Polyketide synthase (PKS) > Modular type I PKS > cis-AT PKS > Tylactone synthase

[References]
* Rawlings BJ. Type I polyketide biosynthesis in bacteria (part B). Nat Prod Rep 18:231-81 (2001) doi:10.1039/B100191O
* Butler AR et al. Impact of thioesterase activity on tylosin biosynthesis in Streptomyces fradiae. Chem Biol 6:287-92 (1999) doi:10.1016/S1074-5521(99)80074-X
